Possible Homo sapiens genes, matched automatically to the figure's text: ELF2, TSC1, RHEB, TSC2, EEF2K, LARP1, ATF4, EEF2, EIF4E, EIF4B, RPS6

Caption: Molecular pathways modulating lifespan via control of the translation machinery. Components of the Ras/MEK/ERK signaling pathway are shown in yellow, those of the PI3K/Akt/mTOR axis in green, the ISR pathway in yellow, and the translation machinery components in grey [,,,].
Paper: Protein synthesis and quality control in aging. Aleksandra S. Anisimova, et al. Aging (Albany NY). 2018 Dec;10(12):4269-4288. PMC6326689, F3
Pathway figure: Molecular pathways modulating lifespan via control of the translation machinery
